Organism: Homo sapiens
EC: 1.14.14.1, 1.14.13.n7
Location: Peripheral membrane protein; Peripheral membrane protein; Endoplasmic reticulum membrane; Microsome membrane
General function: Involved in monooxygenase activity
Specific function: Metabolizes several precarcinogens, drugs, and solvents to reactive metabolites. Inactivates a number of drugs and xenobiotics and also bioactivates many xenobiotic substrates to their hepatotoxic or carcinogenic forms.
Domains: p450 (PF00067)

Pathways:
Acetaminophen  Action Pathway (SMP00710); Acetaminophen Metabolism Pathway (SMP00640); Acetylsalicylic Acid Action Pathway (SMP00083); Antipyrine Action Pathway (SMP00692); Antrafenine Action Pathway (SMP00693); Arachidonic acid metabolism (map00590); Arachidonic Acid Metabolism (SMP00075); Bromfenac Action Pathway (SMP00102); Caffeine Metabolism (SMP00028); Carprofen Action Pathway (SMP00694); Celecoxib Action Pathway (SMP00096); Chemical carcinogenesis - DNA adducts (map05204); Diclofenac Action Pathway (SMP00093); Diflunisal Action Pathway (SMP00289); Disulfiram Action Pathway (SMP00429); Drug metabolism - cytochrome P450 (map00982); Ethanol Degradation (SMP00449); Etodolac Action Pathway (SMP00084); Etoricoxib Action Pathway (SMP00695); Felbamate Metabolism Pathway (SMP00633); Fenoprofen Action Pathway (SMP00696); Flurbiprofen Action Pathway (SMP00697); Ibuprofen Action Pathway (SMP00086); Indomethacin Action Pathway (SMP00104); Ketoprofen Action Pathway (SMP00085); Ketorolac Action Pathway (SMP00098); Leukotriene C4 Synthesis Deficiency (SMP00353); Linoleic acid metabolism (map00591); Lornoxicam Action Pathway (SMP00700); Lumiracoxib Action Pathway (SMP00699); Magnesium salicylate Action Pathway (SMP00698); Mefenamic Acid Action Pathway (SMP00109); Meloxicam Action Pathway (SMP00106); Metabolism of xenobiotics by cytochrome P450 (map00980); Nabumetone Action Pathway (SMP00114); Naproxen Action Pathway (SMP00120); Nepafenac Action Pathway (SMP00702); Oxaprozin Action Pathway (SMP00113); Phenylbutazone Action Pathway (SMP00701); Phenytoin (Antiarrhythmic) Action Pathway (SMP00327); Piroxicam Action Pathway (SMP00077); Rofecoxib Action Pathway (SMP00087); Salicylate-sodium Action Pathway (SMP00708); Salicylic Acid Action Pathway (SMP00709); Salsalate Action Pathway (SMP00707); Sulindac Action Pathway (SMP00094); Suprofen Action Pathway (SMP00101); Tenoxicam Action Pathway (SMP00706); Tiaprofenic Acid Action Pathway (SMP00705); Tolmetin Action Pathway (SMP00704); Trisalicylate-choline Action Pathway (SMP00703); Valdecoxib Action Pathway (SMP00116)

Associated metabolites:
19(S)-HETE; Arachidonic acid; Heme; Menadione (PMID 19934256); Theophylline (PMID 19934256, 1346993); Ethanol (PMID 19934256, 11996013); Acetaminophen; Androstenedione; Formic acid; Estrone; Estradiol; NADP; NADPH; Testosterone; Linoleic acid; Parathion; Oxygen; Formaldehyde; Caffeine (PMID 19515014, 19934256); all-trans-Retinoic acid; Paraxanthine; Valproic acid; Water; 5,6-Epoxy-8,11,14-eicosatrienoic acid; 8,9-Epoxyeicosatrienoic acid; Testosterone sulfate; Hydrogen sulfide; 19-Hydroxyandrost-4-ene-3,17-dione; 7a-Hydroxytestosterone; 19-Oxotestosterone; 6-Hydroxymelatonin; 15(S)-HPETE; 14,15-Epoxy-5,8,11-eicosatrienoic acid; 11,12-Epoxyeicosatrienoic acid; 16(R)-HETE; 11,12,15-THETA; 11H-14,15-EETA; 11,14,15-THETA; 9,10-Epoxyoctadecenoic acid; 12,13-EpOME; Codeine; Citalopram; 15H-11,12-EETA; 19-Oxoandrost-4-ene-3,17-dione; 19-Hydroxytestosterone; 13-HETE; 17-HETE; Folic acid (PMID 19934256); Fluvoxamine (PMID 19934256); Nicotine (PMID 19934256); 7-Hydroxyticlopidine (PMID 19934256); N-Desmethylcitalopram (PMID 19934256); Enflurane (PMID 19934256); Diethylstilbestrol (PMID 21553654); Sulfanilamide (PMID 19934256); Trimethadione (PMID 19934256, 14651673, 9879636); Chlorzoxazone (PMID 9890159, 19934256, 11823761); Sulfadiazine (PMID 19934256); Meprobamate (PMID 19934256); Mexiletine (PMID 19934256); Quinine; Chlorpromazine (PMID 11996015, 19934256); Cimetidine (PMID 19934256); Ritonavir (PMID 19934256); Oxaliplatin (PMID 19934256); Nortriptyline (PMID 19934256); Zafirlukast (PMID 19934256); 4'-Hydroxydiclofenac (PMID 19934256); Ethosuximide (PMID 19934256); Thiopental (PMID 19934256); Paramethadione (PMID 9879636, 10886461); Nicardipine (PMID 19934256); Fluphenazine (PMID 19934256); Dexmedetomidine (PMID 18638298, 20020418); Clofibrate (PMID 19934256); N-Desmethyltamoxifen (PMID 19934256); Thioridazine (PMID 19934256); Flurazepam (PMID 19934256); Methazolamide (PMID 19934256); Carbinoxamine (PMID 19934256); Tranylcypromine (PMID 19934256); Isoflurane (PMID 19934256); Methimazole (PMID 19934256); Etoposide (PMID 19934256); Phenelzine (PMID 8818569); 4-Hydroxypropofol (PMID 7772432, 19934256); Disulfiram (PMID 19934256); Dacarbazine (PMID 19934256); Clomifene (PMID 19934256); Isosorbide Dinitrate (PMID 19934256); Quinidine (PMID 19934256); Almotriptan (PMID 12642466); Felbamate (PMID 19934256); Isoniazid (PMID 19934256); Alosetron (PMID 19934256); Tioconazole (PMID 19934256); Metyrapone (PMID 19934256); Methoxyflurane (PMID 19934256); Selegiline (PMID 19934256); cis,trans-5'-Hydroxythalidomide (PMID 19515014); Rifampin (PMID 19934256); Pilocarpine (PMID 19934256); Pimozide (PMID 19934256); Miconazole (PMID 19934256); Nifedipine (PMID 19934256); Econazole (PMID 19934256); Proguanil (PMID 19934256); 8-Hydroxycarvedilol (PMID 19515014, 19934256); Desipramine (PMID 19934256); Trifluoroacetic acid (PMID 19442086, 19934256, 9103523); Itraconazole (PMID 19934256); Orphenadrine (PMID 10821163); Dexfenfluramine (PMID 19934256); Zopiclone (PMID 19934256); Mitoxantrone (PMID 19934256); Fomepizole (PMID 19934256); Dexamethasone (PMID 19934256); Sevoflurane (PMID 19934256); 3'-Hydroxyhexobarbital (PMID 8819299); Colchicine (PMID 19934256); Methotrimeprazine (PMID 19934256); Theobromine (PMID 19934256); 3-Hydroxymethylantipyrine (PMID 19934256); Bromazepam (PMID 19934256); 6-Hydroxymethyletoricoxib (PMID 19934256); Niacinamide (PMID 19934256); Glycerol (PMID 19934256); Bifonazole (PMID 19934256); Trabectedin (PMID 19515014, 19934256); Nilvadipine (PMID 19934256); Fospropofol (PMID 12234619); 4-Nitrophenol; 4-Nitrocatechol

Gene Ontology:
Biological process: response to ethanol; response to ozone; xenobiotic metabolic process; steroid metabolic process; response to organic nitrogen; triglyceride metabolic process; monoterpenoid metabolic process; heterocycle metabolic process; drug metabolic process; small molecule metabolic process; response to drug
Cellular component: mitochondrion; endoplasmic reticulum membrane; Golgi membrane; intrinsic to endoplasmic reticulum membrane
Function: transition metal ion binding; ion binding; catalytic activity; binding; metal ion binding; cation binding; oxidoreductase activity; electron carrier activity; iron ion binding; monooxygenase activity; heme binding; oxidoreductase activity, acting on paired donors, with incorporation or reduction of molecular oxygen, reduced flavin or flavoprotein as one donor, and incorporation of one atom of oxygen
Molecular function: oxidoreductase activity, acting on paired donors, with incorporation or reduction of molecular oxygen, reduced flavin or flavoprotein as one donor, and incorporation of one atom of oxygen; oxidoreductase activity, acting on paired donors, with incorporation or reduction of molecular oxygen, NADH or NADPH as one donor, and incorporation of one atom of oxygen; heme binding; iron ion binding; oxygen binding; electron carrier activity
Process: oxidation reduction; metabolic process

References:
PMID 15164054, PMID 15469410, PMID 3782137, PMID 3233219, PMID 3675576, PMID 2587619, PMID 8031147, PMID 9348445, PMID 18818195, PMID 9058590, PMID 9918138

Protein: Cytochrome P450 2E1 (gene CYP2E1, UniProt P05181, HMDBP01544, locus 10q24.3-qter); also called 4-nitrophenol 2-hydroxylase, CYPIIE1, Cytochrome P450-J